Type: protein
Organism: Homo sapiens

Targets:
1. [this protein] up-regulates the quantity of beta-D-fructofuranose 1-phosphate(2-) (small molecule) by chemical modification. PMID 38971308
2. [this protein] down-regulates the quantity of beta-D-fructofuranose (small molecule) by chemical modification. PMID 38971308
3. [this protein] up-regulates the activity of PRPS1 by phosphorylation at Thr225. PMID 29074724

Regulator: KHK
Identifier: P50053
Protein name: Ketohexokinase